Relations of Homo sapiens STX10 in Comparative Toxicogenomics Database, through Pathway Commons

STX10 is affected by Arsenic [PMID 25304211]; Copper [PMID 20971185]; Lactic Acid [PMID 30851411]; Resveratrol [PMID 23557933]; benzo[a]pyrene [PMID 30157460]; bisphenol A [PMID 30903817]; butanal [PMID 26079696]; cadmium atom [PMID 35301059]; caffeine [PMID 35688186]; cisplatin [PMID 27392435]; cobalt dichloride [PMID 19320972, 19376846]; copper(II) sulfate [PMID 19549813]; crocidolite asbestos [PMID 29523930]; cyclosporin A [PMID 25562108]; diazinon [PMID 22964155]; doxorubicin [PMID 29803840]; ivermectin [PMID 32959892]; ozone [PMID 35430440]; temozolomide [PMID 31758290]; valproic acid [PMID 29154799].